# Type 2
Organism: Homo sapiens
Source: UniProt family, subfamily

Members (15):
1. COX15, CSF3R, DARS1, DHODH, FARSB, IL12RB1, IL12RB2, IL23R, IL27RA, IL31RA, IL6ST, LEPR, LIFR, OSMR, RCL1